Pattern recognition receptors (PRRs) involved in intracellular viral sensing and downstream signaling
The Dynamic Relationship between Dengue Virus and the Human Cutaneous Innate Immune Response. Michelle M. Martí, et al. Viruses. 2024 May;16(5). PMC11125669, F1

Schematic of pattern recognition receptors (PRRs) involved in intracellular viral sensing and downstream signaling. TLR-3/7/8/9, RIG-I, and MDA5 are ds- or ssRNA-sensing proteins, whereas cGAS is a dsDNA-sensing protein. These PRRs culminate in the recruitment and phosphorylation of interferon regulatory factors (IRFs). Activated IRFs translocate to the nucleus and bind IFN-stimulated response elements (ISRE) that induce transcription of type I interferons (IFNs) and select IFN-stimulated genes (ISGs). Released type I IFN binds to IFN-αβ receptors (IFNAR) and induces the JAK-STAT signaling pathway. JAK-Tyk2 kinases dimerize, and the activated form phosphorylates signal transducers and activators of transcription 1 and 2 (STAT). IRF9 is recruited to this complex and nuclearly translocates, inducing the expression of ISGs. These pathways create a positive feedback loop that amplifies the transcription of IFNs and ISGs in the skin, fostering an antiviral environment to combat viral infections. Red circles represent phosphorylation

Text mining of the figure suggests these Homo sapiens genes: CGAS, MAVS, TBK1, TLR7, TLR9, MYD88, IRF7, IRF3, IRF5, IRF9, STAT1, STAT2
